Organism: Sodalis glossinidius (strain morsitans)

Member: Fructose-1,6-bisphosphatase class 1, gene fbp (SG0356), UniProt Q2NW44, EC 3.1.3.11
  beta-D-fructose 1,6-bisphosphate + H2O = beta-D-fructose 6-phosphate + phosphate [RHEA:11064]
  Cofactors: Mg(2+)
  Location: Cytoplasm
  Evidence for the pathway: by sequence model
Member: Phosphoenolpyruvate carboxykinase (ATP), gene pckA (SG2317), UniProt Q2NQI3, EC 4.1.1.49
  oxaloacetate + ATP = phosphoenolpyruvate + ADP + CO2 [RHEA:18617]
  Cofactors: Mn(2+)
  Location: Cytoplasm
  Evidence for the pathway: by sequence model
Member: Glucose-6-phosphate isomerase, gene pgi (SG2146), UniProt Q2NR04, EC 5.3.1.9
  alpha-D-glucose 6-phosphate = beta-D-fructose 6-phosphate [RHEA:11816]
  Location: Cytoplasm
  Function: Catalyzes the reversible isomerization of glucose-6-phosphate to fructose-6-phosphate.
  Evidence for the pathway: by sequence model
Member: Triosephosphate isomerase, gene tpiA (SG2176), UniProt Q2NQX4, EC 5.3.1.1
  D-glyceraldehyde 3-phosphate = dihydroxyacetone phosphate [RHEA:18585]
  Location: Cytoplasm
  Function: Involved in the gluconeogenesis. Catalyzes stereospecifically the conversion of dihydroxyacetone phosphate (DHAP) to D-glyceraldehyde-3-phosphate (G3P).
  Evidence for the pathway: by sequence model

Pathway: gluconeogenesis (carbohydrate biosynthesis) in Sodalis glossinidius (strain morsitans).
